TOX4: pathway-derived functional interactions
Reactome functional interaction network. Organism: Homo sapiens.

TOX4 is acted on by [expression control] CTCF, FOS.